Automatic matches of the figure's words to Homo sapiens gene names (unchecked): CTNNB1, GSK3B, APC, ALDOA, CCND1, MMP7

Caption: A hypothetic model of the role of the AC122108.1 in Wnt signaling stimulation. (A) Wnt signaling is off-state; β-catenin is degraded by a dedicated cytoplasmic “β-catenin degradation protein complex”. (B) Wnt signaling is on-state in PC14/B cells that express high levels of the AC122108.1; a complex of AC122108.1 and ALDOA binds to GSK-3β, disassembling the “β-catenin degradation protein complex”. The activation of the Wnt cascade leads to the accumulation and nuclear translocation of β-catenin, and results in the expression of Wnt target genes. ALDOA, aldolase A.
Paper: Long non-coding RNA AC122108.1 promotes lung adenocarcinoma brain metastasis and progression through the Wnt/β-catenin pathway by directly binding to aldolase A. Shaobin Feng, et al. Ann Transl Med. 2021 Dec;9(23):1729. PMC8743723, F8
Pathway figure: Long non-coding RNA AC122108.1 promotes lung adenocarcinoma brain metastasis and progression through the Wnt/Beta-catenin pathway by directly binding to aldolase A
